Reaction: 2 reduced [NADPH--hemoprotein reductase] + L-tetrahomomethionine + 2 O2 = 2 oxidized [NADPH--hemoprotein reductase] + CO2 + (E)-7-(methylsulfanyl)heptanal oxime + 3 H2O
Not balanced or not checked.
Compounds:
- reduced [NADPH--hemoprotein reductase] (MNXM1090405; rheaG:11964)
- L-tetrahomomethionine (MNXM730745; chebi:134634), C9H19NO2S, charge 0, SMILES CSCCCCCC[C@H]([NH3+])C(=O)[O-]
- O2 (MNXM735438; chebi:15379), O2, charge 0, SMILES O=O
- oxidized [NADPH--hemoprotein reductase] (MNXM1090406; rheaG:11965)
- CO2 (MNXM13; chebi:16526), CO2, charge 0, SMILES O=C=O
- (E)-7-(methylsulfanyl)heptanal oxime (MNXM3520; chebi:134683), C8H17NOS, charge 0, SMILES CSCCCCCC/C=N/O
- H2O (WATER; mnx:WATER), H2O, charge 0, SMILES [H]O[H]

The same reaction in each source database:
- Rhea: L-tetrahomomethionine + 2 reduced [NADPH--hemoprotein reductase] + 2 O2 = (E)-7-(methylsulfanyl)heptanal oxime + 2 oxidized [NADPH--hemoprotein reductase] + CO2 + 3 H2O + 2 H(+)

Names: homomethionine N-monooxygenase
EC numbers: 1.14.14.42 (homomethionine N-monooxygenase)
Source identifiers: Rhea 33243
MetaNetX MNXR166846
